S-adenosyl-L-methionine biosynthesis in Staphylococcus haemolyticus (strain JCSC1435)

Class: Amino-acid biosynthesis

Sub-pathway: S-adenosyl-L-methionine from L-methionine
Step 1 of 1: S-adenosylmethionine synthase, gene metK (SH1139), UniProt Q4L7C7, EC 2.5.1.6
  L-methionine + ATP + H2O = S-adenosyl-L-methionine + phosphate + diphosphate [RHEA:21080]
  Cofactors: Mg(2+), K(+)
  Location: Cytoplasm
  Function: Catalyzes the formation of S-adenosylmethionine (AdoMet) from methionine and ATP. The overall synthetic reaction is composed of two sequential steps, AdoMet formation and the subsequent tripolyphosphate hydrolysis which occurs prior to release of AdoMet from the enzyme.
  Evidence for the pathway: by sequence model
